UGCG: pathway-derived functional interactions
Reactome functional interaction network. Organism: Homo sapiens.

UGCG is acted on by [activation] GAB2, GRB2, IL2, IL2RA, IL2RB, IL2RG, JAK1, JAK3, LCK, PIK3CA, PIK3R1, PTPN11, SHC1, SOS1.